Pathway: adenosylcobalamin biosynthesis
Organism: Methanococcus maripaludis (strain C5 / ATCC BAA-1333)

Class: Cofactor biosynthesis

Member: Cobalt transport protein CbiN, gene cbiN (MmarC5_0096), UniProt A4FW42
  Location: Cell membrane; Multi-pass membrane protein
  Function: Part of the energy-coupling factor (ECF) transporter complex CbiMNOQ involved in cobalt import.
  Evidence for the pathway: by sequence model
Member: Probable cobalamin biosynthesis protein CobD, gene cobD (MmarC5_0758), UniProt A4FXY4
  Location: Cell membrane; Multi-pass membrane protein
  Function: Converts cobyric acid to cobinamide by the addition of aminopropanol on the F carboxylic group.
  Evidence for the pathway: by sequence model
Member: Probable cobyric acid synthase, gene cobQ (MmarC5_0375), UniProt A4FWW2
  Function: Catalyzes amidations at positions B, D, E, and G on adenosylcobyrinic A,C-diamide. NH(2) groups are provided by glutamine, and one molecule of ATP is hydrogenolyzed for each amidation.
  Evidence for the pathway: by sequence model

Sub-pathway: cob(II)yrinate a,c-diamide from sirohydrochlorin (anaerobic route)
Step 6 of 10: Cobalt-precorrin-5B C(1)-methyltransferase, gene cbiD (MmarC5_0387), UniProt A4FWX4, EC 2.1.1.195
  Co-precorrin-5B + S-adenosyl-L-methionine = Co-precorrin-6A + S-adenosyl-L-homocysteine [RHEA:26285]
  Function: Catalyzes the methylation of C-1 in cobalt-precorrin-5B to form cobalt-precorrin-6A.
  Evidence for the pathway: by sequence model
Step 8 of 10: Probable cobalt-precorrin-6B C(15)-methyltransferase (decarboxylating), gene cbiT (MmarC5_0369), UniProt A4FWV6, EC 2.1.1.196
  Co-precorrin-6B + S-adenosyl-L-methionine = Co-precorrin-7 + S-adenosyl-L-homocysteine + CO2 [RHEA:36067]
  Function: Catalyzes the methylation of C-15 in cobalt-precorrin-6B followed by the decarboxylation of C-12 to form cobalt-precorrin-7.
  Evidence for the pathway: by sequence model
Step 10 of 10: Cobyrinate a,c-diamide synthase, gene cbiA (MmarC5_0100), UniProt A4FW46, EC 6.3.5.11, 6.3.5.12
  cob(II)yrinate + 2 L-glutamine + 2 ATP + 2 H2O = cob(II)yrinate a,c diamide + 2 L-glutamate + 2 ADP + 2 phosphate + 2 H(+) [RHEA:26289]
  Ni-sirohydrochlorin + 2 L-glutamine + 2 ATP + 2 H2O = Ni-sirohydrochlorin a,c-diamide + 2 L-glutamate + 2 ADP + 2 phosphate + 2 H(+) [RHEA:52896]
  Cofactors: Mg(2+)
  Evidence for the pathway: by sequence model
